Pharmacological approaches to target IL-6 and IL-11 signaling
Structural Understanding of Interleukin 6 Family Cytokine Signaling and Targeted Therapies: Focus on Interleukin 11. Riley D. Metcalfe, et al. Front Immunol. 2020;11:1424. PMC7378365, F7

Pharmacological approaches to target IL-6 and IL-11 signaling. Current inhibitors of IL-6 and IL-11 signaling include protein antagonists such as cytokine mutants and antibodies, small molecule protein-protein interaction (PPI) inhibitors targeting gp130, recombinant IL-11, small molecule inhibitors of proteins in the intracellular JAK-STAT pathway, and decoy oligodeoxynucleotides (ODNs) targeting the STAT3 mRNA.

Candidate Homo sapiens genes, from OCR of the figure and alias matching: IL11, AMPD1, LMNA, IL6, JAK1, JAK2, JAK3, TYK2, SOAT1, STAT1, STAT2, STAT3, STAT4, STAT6, STAT5A, STAT5B, IL11RA, IL6ST, LRPPRC, IL6R
